Organism: Homo sapiens

Ligands in cell-cell communication lists:
1. SPON1 (Spondin-1): listed by ConnectomeDB2025, LIANA consensus, NicheNet v2, connectomeDB2020; secreted ligand; PMID 14983046
2. CNTN4 (Contactin-4): listed by Cellinker (via LIANA), ConnectomeDB2025, NicheNet v2; inferred from the human pair; PMID 25959733
3. SLIT2 (Slit homolog 2 protein): listed by ConnectomeDB2025, LIANA consensus, connectomeDB2020; secreted ligand; PMID 28785723
4. CNTN3 (Contactin-3): listed by ConnectomeDB2025, NicheNet v2; inferred from the human pair; PMID 31318883
5. ADAM10 (Disintegrin and metalloproteinase domain-containing protein 10): listed by NicheNet v2
6. APOE (Apolipoprotein E): listed by NicheNet v2
7. BACE1 (Beta-secretase 1): listed by NicheNet v2
8. BACE2 (Beta-secretase 2): listed by NicheNet v2
9. CAV1 (Caveolin-1): listed by Cellinker (via LIANA); most lists have ligand and receptor the other way round
10. CTSD (Cathepsin D): listed by NicheNet v2
11. GPC1 (Glypican-1): listed by Cellinker (via LIANA); most lists have ligand and receptor the other way round
12. LRP1 (Prolow-density lipoprotein receptor-related protein 1): listed by Cellinker (via LIANA); most lists have ligand and receptor the other way round
13. MDGA1 (MAM domain-containing glycosylphosphatidylinositol anchor protein 1): listed by ConnectomeDB2025; PMID 35074912
14. NCSTN (Nicastrin): listed by Cellinker (via LIANA); most lists have ligand and receptor the other way round
15. NTN1 (Netrin-1): listed by ConnectomeDB2025; inferred from the human pair; PMID 19148186, 22782894
16. TGFB1 (Transforming growth factor beta-1 proprotein): listed by NicheNet v2
17. WNT3A (Protein Wnt-3a): listed by ConnectomeDB2025; inferred from the human pair; PMID 34515635
18. WNT5A (Protein Wnt-5a): listed by ConnectomeDB2025; inferred from the human pair; PMID 34515635

Receptor: APP
Protein name: Amyloid-beta precursor protein